Propanoate degradation in Mycobacterium tuberculosis (strain ATCC 35801 / TMC 107 / Erdman)

Class: Organic acid metabolism

Member: 2-methylcitrate dehydratase, gene ERDMAN_1266, UniProt H8F0D6, EC 4.2.1.79, 4.2.1.3
  (2S,3S)-2-methylcitrate = 2-methyl-cis-aconitate + H2O [RHEA:17725] PMID:16689789
  citrate = D-threo-isocitrate [RHEA:10336]
  Evidence for the pathway: curator inference (PMID:16689789)
Member: 2-methylcitrate synthase, gene gltA1 (ERDMAN_1267), UniProt H8F0D7, EC 2.3.3.5, 2.3.3.16
  propanoyl-CoA + oxaloacetate + H2O = (2S,3S)-2-methylcitrate + CoA + H(+) [RHEA:23780] PMID:16689789
  oxaloacetate + acetyl-CoA + H2O = citrate + CoA + H(+) [RHEA:16845] PMID:16689789
  Evidence for the pathway: curator inference (PMID:16689789)
